isonocardicin synthase
Rhea reaction RHEA:49708

Enzyme classification: EC 2.5.1.38, isonocardicin synthase
Equation: nocardicin G + S-adenosyl-L-methionine = isonocardicin C + S-methyl-5'-thioadenosine + H(+)
Left side:
- nocardicin G [nocardicin G zwitterion]: CHEBI:131919; formula C19H19N3O6, charge 0; SMILES [NH3+][C@@H](C(=O)N[C@H]1CN([C@@H](C(=O)[O-])c2ccc(O)cc2)C1=O)c1ccc(O)cc1
- S-adenosyl-L-methionine [S-adenosyl-L-methionine zwitterion]: CHEBI:59789; formula C15H23N6O5S, charge 1; SMILES C[S+](CC[C@H]([NH3+])C(=O)[O-])C[C@H]1O[C@@H](n2cnc3c(N)ncnc32)[C@H](O)[C@@H]1O
Right side:
- isonocardicin C [isonocardicin C dizwitterion]: CHEBI:131920; formula C23H26N4O8, charge 0; SMILES [NH3+][C@@H](CCOc1ccc([C@@H]([NH3+])C(=O)N[C@H]2CN([C@@H](C(=O)[O-])c3ccc(O)cc3)C2=O)cc1)C(=O)[O-]
- S-methyl-5'-thioadenosine [5'-S-methyl-5'-thioadenosine]: CHEBI:17509; formula C11H15N5O3S, charge 0; SMILES CSC[C@H]1O[C@@H](n2cnc3c(N)ncnc32)[C@H](O)[C@@H]1O
- H(+) [hydron]: CHEBI:15378; formula H, charge 1; SMILES [H+]
Reaction SMILES (left to right): [NH3+][C@@H](C(=O)N[C@H]1CN([C@@H](C(=O)[O-])C2=CC=C(O)C=C2)C1=O)C1=CC=C(O)C=C1.C[S+](CC[C@H]([NH3+])C(=O)[O-])C[C@H]1O[C@@H](N2C=NC3=C2N=CN=C3N)[C@H](O)[C@@H]1O>>[NH3+][C@@H](C(=O)N[C@H]1CN([C@@H](C(=O)[O-])C2=CC=C(O)C=C2)C1=O)C1=CC=C(OCC[C@H]([NH3+])C(=O)[O-])C=C1.CSC[C@H]1O[C@@H](N2C=NC3=C2N=CN=C3N)[C@H](O)[C@@H]1O.[H+]
Status: approved, chemically balanced.
Cross-references: MetaCyc RXN-17837; KEGG R10881

Enzymes curated in Swiss-Prot (1 proteins, 1 organisms):
- Nocardia uniformis subsp. tsuyamanensis: nat, Isonocardicin synthase (Q9RAH6; physiological direction left-to-right; experimental; PMID:9804844)

Literature: PMID:15629944, PMID:9804844
